Angustibalin
KEGG compound C09293
Also called: Helenalin 6-acetate

## Properties
  Formula: C17H20O5
  Exact mass: 304.1311
  Mol weight: 304.34

## Classification
  Phytochemical compounds > Terpenoids > Sesquiterpenoids (C15) > Pseudoguaianolide

## Cross-references
  CAS: 10180-86-6
  PubChem: 11484
  KNApSAcK: C00003211
  NIKKAJI: J499.775A
